FBXL3 (Homo sapiens): relations recorded in Comparative Toxicogenomics Database
This database curates links between chemicals and genes. Its gene-to-gene pairs are inferred by rule, often only because both genes are linked to the same chemical, so the cited papers may not show a direct effect.

FBXL3 has its expression controlled by INS [PMID 28628672].
FBXL3 is affected by 17beta-estradiol [PMID 31614463]; 3-isobutyl-1-methyl-7H-xanthine [PMID 28628672]; Resveratrol [PMID 23557933]; acetylsalicylic acid [PMID 15928584]; aristolochic acid A [PMID 33212167]; benzo[a]pyrene diol epoxide I [PMID 20018196]; bisphenol A [PMID 28628672]; dexamethasone [PMID 28628672]; dicrotophos [PMID 28302478]; entinostat [PMID 27188386]; indometacin [PMID 28628672]; methylarsonous acid [PMID 23487506]; sodium arsenite [PMID 34032870]; sunitinib [PMID 31533062]; trichostatin A [PMID 24935251]; uranium atom [PMID 15672453]; urethane [PMID 28818685]; valproic acid [PMID 23179753, 24383497, 29154799].